Pathway figure: Schematic presentation of the tricarboxylic acid cycle (TCA) pathway and amino acid biosynthesis, as affected by the chlorotic mutation
Paper: Integrated Transcriptome and Metabolic Analyses Reveals Novel Insights into Free Amino Acid Metabolism in Huangjinya Tea Cultivar. Qunfeng Zhang, et al. Front Plant Sci. 2017;8:291. PMC5337497, F3
Automatic matches of the figure's words to Homo sapiens gene names (unchecked): DLAT, DLD, CIT, CS, ACLY, DLST, NAGS, ASL

Caption: Schematic presentation of the tricarboxylic acid cycle (TCA) pathway and amino acid biosynthesis, as affected by the chlorotic mutation. Red and green fonts indicate the up- and down-regulated genes and metabolites in the chlorotic leaves as compared with those in the non-chlorotic leaves. The gray font indicates the genes and metabolites that were unidentified in this study. DAHP, 3-deoxy-D-arabino-heptulosonate-7-phosphate; PK, pyruvate kinase; PPH, phosphopyruvate hydratase; SAT, serine O-acetyltransferase; PSAT, Phosphoserine aminotransferase; CM, chorismate mutase; CS, chorismate synthase; DHD, 3-dehydroquinate dehydratase; DHQS, 3-dehydroquinate synthase; EPSPS, 3-phosphoshikimate 1-carboxyvinyltransferase; SDH, shikimate dehydrogenase; DSD, 3-dehydroshikimate dehydratase; ALT, alanine transaminase; AS, anthranilate synthase; Cyss, cysteine synthase; DAHPS, 3-deoxy-7-phosphoheptulonate synthase; SHMT, serine hydroxymethyltransferase; DLD, dihydrolipoyl dehydrogenase; DLAT, dihydrolipoyllysine-residue acetyltransferase; AspS, asparagine synthase; MDH, malic dehydrogenase (malate dehydrogenase); ACLY, ATP citrate synthase; CITS, citrate synthase; AH, aconitate hydratase; OGD, 2-oxoglutarate dehydrogenase (succinyl-transferring); DLST, dihydrolipoyllysine-residue succinyltransferase; SD, Succinate dehydrogenase; AK, aspartate kinase; ASADH, aspartate-semialdehyde dehydrogenase; HSDH, homoserine dehydrogenase; HSK, homoserine kinase; BCAT, branched-chain-amino-acid transaminase; NiR, ferredoxin-nitrite reductase; NR, nitrate reductase; GS, glutamate synthase; GOGAT, NAD(+)-dependent glutamate synthase; GDH, glutamate dehydrogenase; HDH, histidinol dehydrogenase; NAGS, N-acetylglutamate synthase; GSADH, glutamate-5-semialdehyde dehydrogenase; P5CR, pyrroline-5-carboxylate reductase; TS, theanine synthetase; ASS, argininosuccinate synthase; ASL, argininosuccinate lyase; GAD, glutamate decarboxylase. DHQD, 3-dehydroquinate dehydratase.
